MarG, Rieske nonheme iron-dependent oxygenase (MITE MITE0000346; uniprot A0A067YNS9, genpept AHF22859.1)

Organism: Streptomyces sp. CNQ-617
Cluster: marineosin A, marineosin B (MIBiG BGC0000091)
Rieske nonheme iron-dependent oxygenase

Reaction 1: cyclization, heterocyclization, oxidation. Cyclization of 23-hydroxyundecylprodiginine to form the macrocycle and spiroaminal moieties of premarineosin A
  COC1=CC(c2ccc[nH]2)=N/C1=C/c1ccc(CCCCCCCCCC(C)O)[nH]1 => COC1=CC(c2ccc[nH]2)=NC12O[C@H](C)C[C@H]1CCCCCCCc3ccc([nH]3)[C@@H]12 (Cyclization of 23-hydroxyundecylprodiginine to form the macrocycle and spiroaminal moieties of premarineosin A) [intermediate]
  reaction SMARTS: [#6:1]-[#6:2](-[#6:4]-[#6:5]-[#6:6]-[#6:7]-[#6:8]-[#6:9]-[#6:10]-[#6:11]-[#6:12]-[#6:13]1:[#7:30]:[#6:16](-[#6:17]=[#6:18]2-[#7:29]=[#6:23](-[#6:24]3:[#7:28]:[#6:27]:[#6:26]:[#6:25]:3)-[#6:22]=[#6:19]-2-[#8:20]-[#6:21]):[#6:15]:[#6:14]:1)-[#8:3]>>[#6:1]/[#6@:2]1-[#8:3]-[#6:18]2(-[#7:29]=[#6:23](-[#6:24]3-[#7:28]-[#6:27]=[#6:26]-[#6:25]=3)-[#6:22]=[#6:19]-2-[#8:20]-[#6:21])-[#6@:17]2/[#6:16]3=[#6:15]-[#6:14]=[#6:13](-[#6:12]-[#6:11]-[#6:10]-[#6:9]-[#6:8]-[#6:7]-[#6:6]\[#6@@:5]-2-[#6:4]-1)-[#7:30]-3
  evidence: Heterologous expression, Knock-out studies; doi:10.1021/jo5023553, doi:10.1021/ja411544w

References: doi:10.1021/jo5023553, doi:10.1021/ja411544w